EC 4.2.1.22: cystathionine beta-synthase (BRENDA) (part 5 of 6)
Reaction: L-serine + L-homocysteine = L-cystathionine + H2O

Jensen, K.K.; Geoghagen, N.S.; Jin, L.; Holt, T.G.; Luo, Q.; Malkowitz, L.; Ni, W.; Quan, S.; Waters, M.G.; Zhang, A.; Zhou, H.H.; Cheng, K.; Luo, M.J. Pharmacological activation and genetic manipulation of cystathionine beta-synthase alter circulating levels of homocysteine and hydrogen sulfide in mice (2011), Eur. J. Pharmacol., 650, 86-93.
Organisms: Homo sapiens, Mus musculus, Rattus norvegicus
Natural substrates and products: L-serine + L-homocysteine -> L-cystathionine + H2O [Mus musculus, Homo sapiens, Rattus norvegicus]
Substrates and products: CBS also catalyze H2S production in vitro [Mus musculus, Homo sapiens, Rattus norvegicus]
Cofactors: pyridoxal 5'-phosphate [Mus musculus, Homo sapiens, Rattus norvegicus]
Activators (+): Ethionine (i.e. 2-amino-4-(ethylthio)butyric acid, an methionine analogue, which is converted to S-adenosyl-ethionine in vivo and activates CBS, treatment increased liver CBS activity 4.0fold in wild-type mice) [Mus musculus]; S-adenosyl-L-methionine [Mus musculus, Rattus norvegicus]; S-adenosyl-L-methionine (activates CBS by 13.6fold in Hep-G2 cell lysate) [Homo sapiens]
Function: increased immunoreactivity is evident in liver homogenates from mice treated with adenovirus carrying human CBS compared to mice treated with the Ad-lacZ virus [Homo sapiens]; increased immunoreactivity is evident in liver homogenates from mice treated with adenovirus carrying human CBS compared to mice treated with the Ad-lacZ virus. Overexpression of hCBS reduces homocysteine levels significantly by 5.3fold compared to Ad-lacZ treated mice [Mus musculus]; physiological function (CBS activity partially regulates endogenous H2S in mice. It contributes significantly to endogenous H2S production in mice, adenovirus-mediated overexpression of CBS in the liver significantly increases circulating levels of H2S, whereas CBS deficiency results in reduced levels. irculating H2S levels are increased by pharmacological activation of CBS in vivo; i.e. in the presence of the endogenous activator) [Mus musculus]
Source tissue: Hep-G2 cell [Homo sapiens]; liver [Mus musculus, Homo sapiens, Rattus norvegicus]
Variants: CBS activity in liver homogenates is reduced and plasma homocysteine levels are elevated in the CBS heterozygous knockout , CBS-/+ animals compared to wild-type littermate control mice. H2S is also significantly reduced by 30% and 46% compared to wild type in male and female CBS-/+ animals respectively [Mus musculus]
pH optimum: 8.5 (assay at) [Mus musculus, Homo sapiens, Rattus norvegicus]
Temperature optimum: 37 °C (assay at) [Mus musculus, Homo sapiens, Rattus norvegicus]
Names used: CBS [Mus musculus, Homo sapiens, Rattus norvegicus]

Kozich, V.; Sokolova, J.; Klatovska, V.; Krijt, J.; Janosik, M.; Jelinek, K.; Kraus, J.P. Cystathionine beta-synthase mutations: effect of mutation topology on folding and activity (2010), Hum. Mutat., 31, 809-819.
Organisms: Homo sapiens
Protein: CBS (P35520)
Natural substrates and products: L-serine + L-homocysteine -> L-cystathionine + H2O
Cofactors: pyridoxal 5'-phosphate
Activators (+): S-adenosyl-L-methionine
Function: malfunction (misfolding of mutant enzymes may play an important role in the pathogenesis of cystathionine beta-synthase deficiency, identification of mutant variants in patients with homocystinuria due to CBS deficiency and phenotypes, the topology of mutations predicts in part the behavior of mutant CBS, pathogenic mechanism in CBS deficiency, molecular dynamics simulations, overview)
Variants: A114V (naturally occuring mutant involved in CBS deficiency, three-dimensional CBS structure compared to the wild-type enzyme); D444N (naturally occuring mutant involved in CBS deficiency, three-dimensional CBS structure compared to the wild-type enzyme); E144K (naturally occuring mutant involved in CBS deficiency, three-dimensional CBS structure compared to the wild-type enzyme); G307S (naturally occuring mutant involved in CBS deficiency, three-dimensional CBS structure compared to the wild-type enzyme); I278T (naturally occuring mutant involved in CBS deficiency, three-dimensional CBS structure compared to the wild-type enzyme); R125Q (naturally occuring mutant involved in CBS deficiency, three-dimensional CBS structure compared to the wild-type enzyme); R266K (naturally occuring mutant involved in CBS deficiency, three-dimensional CBS structure compared to the wild-type enzyme); T191M (naturally occuring mutant involved in CBS deficiency, three-dimensional CBS structure compared to the wild-type enzyme); W409_G453del (naturally occuring mutant involved in CBS deficiency, three-dimensional CBS structure compared to the wild-type enzyme)
Subunits: three-dimensional CBS structure and molecular dynamics simulation of folding process in CBS wild-type and mutants, overview
pH optimum: 8.6 (assay at)
Temperature optimum: 37 °C (assay at)
Cloning: genotyping of wild-type and mutant CBSs, determination of mutations in patients with homocystinuria due to CBS deficiency, overview
Names used: CBS

Smith, A.T.; Majtan, T.; Freeman, K.M.; Su, Y.; Kraus, J.P.; Burstyn, J.N. Cobalt cystathionine beta-synthase: a cobalt-substituted heme protein with a unique thiolate ligation motif (2011), Inorg. Chem., 50, 4417-4427.
Organisms: Homo sapiens
Protein: a cobalt-substituted variant of hCBS, i.e. Co hCBS, in which CoPPIX replaces FePPIX, i.e. heme
Substrates and products: the enzyme performs L-cysteine sythesis from L-serine
Cofactors: heme; pyridoxal 5'-phosphate
Metals and ions: Co3+ (cobalt-substituted variant of hCBS, i.e. Co hCBS, in which CoPPIX replaces FePPIX, i.e. heme. Co(III) hCBS is a unique Co-substituted heme protein: the Co(III) ion is 6-coordinate, low-spin, diamagnetic, and bears a cysteine(thiolate) as one of its axial ligands. Electronic absorption and MCD spectra of the Co-substituted heme protein, overview. Co(III) hCBS is slowly reduced to Co(II) hCBS, which contains a 5-coordinate, low-spin, S = 1/2 Co-porphyrin that does not retain the cysteine(thiolate) ligand. This form of Co(II)hCBS binds NO but not CO. Co(II) hCBS is reoxidized in the air to form a new Co(III) form, which does not contain a cysteine(thiolate) ligand. Maintaining the native heme ligation motif of wild-type Fe hCBS (Cys/His) is essential in maintaining maximal activity in Co hCBS); Fe2+ (wild-type FePPIX, i.e. heme); maintaining the native heme ligation motif of wild-type Fe hCBS (Cys/His) is essential in maintaining maximal activity in Co hCBS
Activators (+): S-adenosyl-L-methionine
Inhibitors (-): Hg2+ (reactivity of Co(III) hCBS with HgCl2 is consistent with a loss of the cysteine(thiolate) ligand. 2-Mercaptoethanol is unable to reverse the Hg-induced ligand switch, in contrast to some other heme-thiolate proteins)
Function: metabolism (CBS is a key enzyme in the trans-sulfuration pathway and catalyzes the condensation of serine with homocysteine to produce cystathionine)
pH optimum: 8.6 (assay at)
Temperature optimum: 37 °C (assay at)
Names used: CBS

Kopecka, J.; Krijt, J.; Rakova, K.; Kozich, V. Restoring assembly and activity of cystathionine beta-synthase mutants by ligands and chemical chaperones (2011), J. Inherit. Metab. Dis., 34, 39-48.
Organisms: Homo sapiens
Natural substrates and products: L-serine + L-homocysteine -> L-cystathionine + H2O
Cofactors: heme (role of heme in cystathionine beta-synthase folding); pyridoxal 5'-phosphate
Activators (+): betaine (activates, effects on wild-type and mutant enzymes, overview); delta-aminolevulinic acid (activates, effects on wild-type and mutant enzymes, overview); glycerol (activates, effects on wild-type and mutant enzymes, overview); taurine activates some cystathionine beta-synthase mutants slightly, while it slightly inhibits the wild-type enzyme and other cystathionine beta-synthase mutants
Inhibitors (-): taurine activates some cystathionine beta-synthase mutants slightly, while it slightly inhibits the wild-type enzyme and other cystathionine beta-synthase mutants
Specific activity: specific activities of wild-type and mutants in presence of activators, overview
Localisation: cytosol
Variants: A114V (site-directed mutagenesis, mutation at the dimer-dimer interface, the mutant shows a decrease in specific activity compared to the wild-type enzyme); C165Y (site-directed mutagenesis, the mutant shows an increase in specific activity compared to the wild-type enzyme); D444N (site-directed mutagenesis, the mutant shows altered activity compared to the wild-type enzyme); E144K (site-directed mutagenesis, inactive mutant); E176K (site-directed mutagenesis, the mutant shows a decrease in specific activity compared to the wild-type enzyme); E302K (site-directed mutagenesis, the mutant shows altered activity compared to the wild-type enzyme); G148R (site-directed mutagenesis, inactive mutant); G305R (site-directed mutagenesis, inactive mutant); G307S (site-directed mutagenesis, inactive mutant); H65R (site-directed mutagenesis, inactive mutant); I278T (site-directed mutagenesis, inactive mutant); I435T (site-directed mutagenesis, the mutant shows an increase in specific activity compared to the wild-type enzyme); K102N (site-directed mutagenesis, the mutant shows a decrease in specific activity compared to the wild-type enzyme); L539S (site-directed mutagenesis, inactive mutant, the mutant shows altered activity compared to the wild-type enzyme); effects of delta-aminolevulinic acid, betaine, glycerol and taurine on amounts of tetramers/oligomers of the cystathionine beta-synthase mutants, overview; N228K (site-directed mutagenesis, inactive mutant); P422L (site-directed mutagenesis, mutation in the regulatory domain, the mutant shows an increase in specific activity compared to the wild-type enzyme); P49L (site-directed mutagenesis); P78R (site-directed mutagenesis, mutation at the dimer-dimer interface); R125Q (site-directed mutagenesis, the mutant shows a decrease in specific activity compared to the wild-type enzyme); R266K (site-directed mutagenesis, inactive mutant); R369C (site-directed mutagenesis, the mutant shows a decrease in specific activity compared to the wild-type enzyme); R439Q (site-directed mutagenesis, the mutant shows altered activity compared to the wild-type enzyme); S466L (site-directed mutagenesis, mutation in the regulatory domain, the mutant shows an increase in specific activity compared to the wild-type enzyme); T191M (site-directed mutagenesis, inactive mutant); T262R (site-directed mutagenesis, inactive mutant); V180A (site-directed mutagenesis, mutation at the dimer-dimer interface, the mutant shows a decrease in specific activity compared to the wild-type enzyme); W409_G453del (site-directed mutagenesis, inactive mutant)
Subunits: homotetramer
Temperature optimum: 37 °C (assay at)
Names used: CBS

Krijt, J.; Kopecka, J.; Hnizda, A.; Moat, S.; Kluijtmans, L.A.; Mayne, P.; Kozich, V. Determination of cystathionine beta-synthase activity in human plasma by LC-MS/MS: potential use in diagnosis of CBS deficiency (2011), J. Inherit. Metab. Dis., 34, 49-55.
Organisms: Homo sapiens
Natural substrates and products: L-serine + L-homocysteine -> L-cystathionine + H2O
Cofactors: pyridoxal 5'-phosphate
Activators (+): S-adenosyl-L-methionine (an allosteric activator)
Function: malfunction (cystathionine beta-synthase deficiency is a well-known genetic disease affecting the first step in the conversion of homocysteine to cysteine and ultimately to inorganic sulfur. The disease occurs in a mild and a severe form, phenotypes, overview. Cystathionine beta-synthase activities in wild-type individuals, and in hetero-, and homozygote cystathionine beta-synthase mutants, overview)
Localisation: cytosol
Source tissue: kidney; liver; muscle; pancreas; plasma (cystathionine beta-synthase activities in wild-type individuals, and in hetero-, and homozygote cystathionine beta-synthase mutants, overview)
Application: diagnostics (evaluation of plasma cystathionine beta-synthase activity in cystathionine beta-synthase-deficient patients for utilization of the assay in diagnosis and study of cystathionine beta-synthase deficiency)
Names used: CBS

Koutmos, M.; Kabil, O.; Smith, J.L.; Banerjee, R. Structural basis for substrate activation and regulation by cystathionine beta-synthase (CBS) domains in cystathionine beta-synthase (2010), Proc. Natl. Acad. Sci. USA, 107, 20958-20963.
Organisms: Drosophila melanogaster
Protein: Cbs (Q9VRD9)
Reaction and mechanism: L-serine + L-homocysteine = L-cystathionine + H2O (carbanion and aminacrylate intermediates in the CBS-catalyzed reaction, arrangement of the protein residues and pyridoxal 5'-phosphate cofactor in the active site pocket, and reaction mechanism, overview)
Natural substrates and products: L-serine + L-homocysteine -> L-cystathionine + H2O
Substrates and products: L-serine + L-homocysteine -> L-cystathionine + H2O (electrostatic stabilization of the zwitterionic carbanion intermediate is afforded by the close positioning of an active site lysine residue that is initially used for Schiff base formation in the internal aldimine and later as a general base, and additional stabilizing interactions between active site residues and the catalytic intermediates)
Cofactors: pyridoxal 5'-phosphate
Activators (+): S-adenosyl-L-methionine (structure of the regulatory, energy-sensing CBS domains and mechanism for allosteric activation by S-adenoyl-L-methionine, overview)
Function: structural basis for substrate activation and regulation by cystathionine beta-synthase domains in cystathionine beta-synthase, allosteric regulation via the CBS domains, mechanism, overview
Crystal structure: enzyme free or in complex with a carbanion and an aminoacrylate intermediate, X-ray diffraction structure determination and analysis at 1.70 A and 1.55 A resolution, respectively
Names used: CBS

Albertini, E.; Koziel, R.; Duerr, A.; Neuhaus, M.; Jansen-Duerr, P. Cystathionine beta synthase modulates senescence of human endothelial cells (2012), Aging, 4, 664-673.
Organisms: Homo sapiens
Natural substrates and products: L-serine + L-homocysteine -> L-cystathionine + H2O
Function: malfunction (depletion of cystathionine beta synthase induces premature senescence in human endothelial cells, induces mild mitochondrial dysfunction and increases the sensitivity of endothelial cells to homocysteine, a known inducer of endothelial cell senescence and an established risk factor for vascular disease); physiological function (enzyme overexpression extends lifespan of human endothelial cells)
Source tissue: endothelial cell; HUVEC cell
Subunits: x * 65000, SDS-PAGE
Molecular weight: 65000 Da (x * 65000, SDS-PAGE)
Names used: CBS

Katko, M.; Zavaczki, E.; Jeney, V.; Paragh, G.; Balla, J.; Varga, Z. Homocysteine metabolism in peripheral blood mononuclear cells: evidence for cystathionine beta-synthase activity in resting state (2012), Amino Acids, 43, 317-326.
Organisms: Homo sapiens
Natural substrates and products: L-serine + L-homocysteine -> L-cystathionine + H2O
Activators (+): S-adenosyl-L-methionine (the addition of S-adenosyl-L-methionine nearly doubles enzyme activity)
Expression: up-regulated (protein level and activity increase with incubation time, upon stimulation, and similar to intracellular homocysteine, depending on intra- and extracellular homocysteine and glutathione concentrations)
Source tissue: peripheral blood mononuclear cell
Subunits: x * 55000, SDS-PAGE
Molecular weight: 55000 Da (x * 55000, SDS-PAGE)
Names used: CBS; cystathionine beta-synthase

Casique, L.; Kabil, O.; Banerjee, R.; Martinez, J.C.; De Lucca, M. Characterization of two pathogenic mutations in cystathionine beta-synthase: different intracellular locations for wild-type and mutant proteins (2013), Gene, 531, 117-124.
Organisms: Homo sapiens
Protein: CBS (P35520)
Natural substrates and products: L-serine + L-homocysteine -> L-cystathionine + H2O
Cofactors: heme; pyridoxal 5'-phosphate (dependent on)
Activators (+): S-adenosyl-L-methionine
Variants: D234N (the mutation is associated with Venezuelan homocystinuria responsive to vitamin B6. The mutant shows 43% activity compared to the wild type enzyme); T87N (the mutation is associated with Venezuelan homocystinuria nonresponsive to vitamin B6. The mutant shows 3.5% activity compared to the wild type enzyme)
Subunits: tetramer
Cloning: expressed in Escherichia coli
Names used: CBS

Hnizda, A.; Jurga, V.; Rakova, K.; Kozich, V. Cystathionine beta-synthase mutants exhibit changes in protein unfolding: conformational analysis of misfolded variants in crude cell extracts (2012), J. Inherit. Metab. Dis., 35, 469-477.
Organisms: Homo sapiens
Natural substrates and products: L-serine + L-homocysteine -> L-cystathionine + H2O
Variants: A114V (the mutant in the active core has slightly increased urea unfolding with decreased stability and shows 76.9% activity compared to the wild type enzyme); D444N (the mutant with substitution in the C-terminal regulatory domain shows increased global stability with decreased flexibility and shows 163.8% activity compared to the wild type enzyme); E302K (the mutant in the active core has slightly increased urea unfolding with decreased stability and shows 95.4% activity compared to the wild type enzyme); G307S (the mutant in the active core has slightly increased urea unfolding with decreased stability and shows 0.2% activity compared to the wild type enzyme); H65R (the mutant in the active core has extensive urea unfolding with decreased stability and shows 3.9% activity compared to the wild type enzyme); I278T (the mutant in the active core has extensive urea unfolding with decreased stability and shows 0.3% activity compared to the wild type enzyme); R369C (the mutant in the active core has extensive urea unfolding with decreased stability and shows 1.8% activity compared to the wild type enzyme); R439Q (the mutant with substitution in the C-terminal regulatory domain shows increased global stability with decreased flexibility and shows 117.2% activity compared to the wild type enzyme); T191M (the mutant in the active core has extensive urea unfolding with decreased stability and shows 0.3% activity compared to the wild type enzyme)
Cloning: expressed in Escherichia coli
Names used: CBS

Mendes, M.I.; Colaco, H.G.; Smith, D.E.; Ramos, R.J.; Pop, A.; van Dooren, S.J.; Tavares de Almeida, I.; Kluijtmans, L.A.; Janssen, M.C.; Rivera, I.; Salomons, G.S.; Leandro, P.; Blom, H.J. Reduced response of cystathionine beta-synthase (CBS) to S-adenosylmethionine (SAM): Identification and functional analysis of CBS gene mutations in homocystinuria patients (2014), J. Inherit. Metab. Dis., 37, 245-254.
Organisms: Homo sapiens
Natural substrates and products: L-serine + L-homocysteine -> L-cystathionine + H2O
Activators (+): S-adenosyl-L-methionine (the enzyme is allosterically activated (2-3fold) by S-adenosyl-L-methionine)
Variants: D444N (the mutant shows 97% activity compared to the wild type enzyme when expressed in Escherichia coli); I278T (the mutant shows 0.7% activity compared to the wild type enzyme when expressed in Escherichia coli); P427L/S500L (the mutant is almost not activated by S-adenosyl-L-methionine); P49L (the mutant shows 39% activity compared to the wild type enzyme when expressed in Escherichia coli); R336H (the mutant shows 0.43% activity compared to the wild type enzyme when expressed in Escherichia coli)
Cloning: expressed in Escherichia coli BL21(DE3) cells
Names used: CBS

Bruintjes, J.J.; Henning, R.H.; Douwenga, W.; van der Zee, E.A. Hippocampal cystathionine beta synthase in young and aged mice (2014), Neurosci. Lett., 563, 135-139.
Organisms: Mus musculus
Natural substrates and products: L-serine + L-homocysteine -> L-cystathionine + H2O
Function: physiological function (Cystathionine beta synthase (CBS) is the main contributor to the production of hydrogen sulfide (H2S) in the brain. The CBS/H2S pathway plays an important role in the protection of learning and memory functions in the brain at the level of the hippocampus)
Expression: up-regulated (mice at the unusual age of 28 months even have a higher hippocampal enzyme expression than young mice)
Source tissue: hippocampus; liver
Subunits: x * 68000, SDS-PAGE
Molecular weight: 68000 Da (x * 68000, SDS-PAGE)
Names used: CBS; cystathionine beta synthase

Bhattacharyya, S.; Saha, S.; Giri, K.; Lanza, I.R.; Nair, K.S.; Jennings, N.B.; Rodriguez-Aguayo, C.; Lopez-Berestein, G.; Basal, E.; Weaver, A.L.; Visscher, D.W.; Cliby, W.; Sood, A.K.; Bhattacharya, R.; Mukherjee, P. Cystathionine beta-synthase (CBS) contributes to advanced ovarian cancer progression and drug resistance (2013), PLoS ONE, 8, e79167.
Organisms: Homo sapiens
Natural substrates and products: L-serine + L-homocysteine -> L-cystathionine + H2O
Function: physiological function (cystathionine beta-synthase contributes to advanced ovarian cancer progression and drug resistance. The enzyme also regulates bioenergetics of ovarian cancer cells by regulating mitochondrial reactive oxygen species production, oxygen consumption and ATP generation)
Expression: up-regulated (the enzyme is overexpressed in primary epithelial ovarian cancer and ovarian cancer cell lines)
Source tissue: A-2780 cell; A-2780/CP-70 cell; epithelial ovarian cancer cell; OV-202 cell; ovarian carcinoma cell; SKOV-3 cell
Names used: CBS

Ereno-Orbea, J.; Majtan, T.; Oyenarte, I.; Kraus, J.P.; Martinez-Cruz, L.A. Purification, crystallization and preliminary crystallographic analysis of the catalytic core of cystathionine beta-synthase from Saccharomyces cerevisiae (2014), Acta Crystallogr. Sect. F, 70, 320-325 .
Organisms: Saccharomyces cerevisiae, Saccharomyces cerevisiae ATCC 204508
Protein: CYS4 (P32582) [Saccharomyces cerevisiae, Saccharomyces cerevisiae ATCC 204508]
Crystal structure: crystallization of truncated enzyme, lacking amino acids 345-507, leads to two different crystal forms belonging to space groups P41212 and P212121, to 2.7 and 3.1 A resolution, respectively [Saccharomyces cerevisiae]
Names used: Cys4 [Saccharomyces cerevisiae]

Romero, I.; Tellez, J.; Romanha, A.J.; Steindel, M.; Grisard, E.C. Upregulation of cysteine synthase and cystathionine beta-synthase contributes to Leishmania braziliensis survival under oxidative stress (2015), Antimicrob. Agents Chemother., 59, 4770-4781 .
Organisms: Leishmania braziliensis
Protein: CYSB (A4H8W8)
Function: physiological function (Leishmania braziliensis promastigotes and amastigotes overexpressing cysteine synthase and cystathionine beta-synthase show enhanced ability to resist oxidative stress compared to that of nontransfected cells, resulting in a phenotype far more resistant to treatment with the pentavalent form of antimony in vitro)
Expression: up-regulated (stage-specific increase in the levels of protein expression and activity under in vitro stress conditions induced by hydrogen peroxide, S-nitroso-N-acetylpenicillamine, or antimonial compounds)
Source tissue: amastigote (intracellular amastigote); promastigote (enzyme is 1.5- to 1.7-times more abundant in the extracts from promastigotes than in those from amastigotes)
Names used: CysB; LbrM.17.0230 (locus name)

Majtan, T.; Krijt, J.; Sokolova, J.; Krizkova, M.; Ralat, M.A.; Kent, J.; Gregory, J.F.; Kozich, V.; Kraus, J.P. Biogenesis of hydrogen sulfide and thioethers by cystathionine beta-synthase (2018), Antioxid. Redox Signal., 28, 311-323 .
Organisms: Homo sapiens
Protein: CBS (P35520)
Substrates and products: L-cysteine -> H2S + L-serine; L-cysteine + L-homocysteine -> L-cystathionine + H2S; L-cysteine + L-serine -> lanthionine + H2O; L-serine + H2S -> L-cysteine; cysteine is able to partially compete with serine on CBS, thus leading to generation of appreciable amounts of H2S. The leading H2S-producing reaction is condensation of cysteine with homocysteine, while cysteine desulfuration plays a dominant role when cysteine is more abundant than serine and homocysteine is limited. The serine-to-cysteine ratio is the main determinant of CBS H2S productivity. Abundance of cysteine over serine, for example, in blood plasma, allows for up to 43% of CBS activity being responsible for H2S production, while excess of serine typical for intracellular levels effectively limited such activity to less than 1.5%. CBS also produces lanthionine from serine and cysteine
Activators (+): S-adenosyl-L-methionine (AdoMet is a V-type allosteric activator)
KM: 1 mM for L-homocysteine (synthesis of L-cystathionine, presence of S-adenosyl-L-methionine, pH 7.4, 37°C); 1.04 mM for L-homocysteine (synthesis of L-cystathionine, pH 7.4, 37°C); 1.27 mM for L-serine (cosubstrate H2S, pH 7.4, 37°C); 1.32 mM for L-serine (cosubstrate H2S, presence of S-adenosyl-L-methionine, pH 7.4, 37°C); 1.41 mM for L-serine (synthesis of L-cystathionine, pH 7.4, 37°C); 2.13 mM for L-serine (synthesis of L-cystathionine, presence of S-adenosyl-L-methionine, pH 7.4, 37°C); 4.31 mM for L-homocysteine (cosubstrate L-cysteine, pH 7.4, 37°C); 4.48 mM for L-homocysteine (cosubstrate L-cysteine, presence of S-adenosyl-L-methionine, pH 7.4, 37°C); 4.7 mM for H2S (cosubstrate L-serine, presence of S-adenosyl-L-methionine, pH 7.4, 37°C); 5.02 mM for H2S (cosubstrate L-serine, pH 7.4, 37°C); 8.11 mM for L-cysteine (cosubstrate H2O, pH 7.4, 37°C); 8.41 mM for L-cysteine (cosubstrate H2O, presence of S-adenosyl-L-methionine, pH 7.4, 37°C); 13.41 mM for L-cysteine (cosubstrate L-homocysteine, pH 7.4, 37°C); 15.92 mM for L-cysteine (cosubstrate L-homocysteine, presence of S-adenosyl-L-methionine, pH 7.4, 37°C)
kcat: 0.35 s-1 for H2S (cosubstrate L-serine, pH 7.4, 37°C); 0.39 s-1 for L-serine (cosubstrate H2S, pH 7.4, 37°C); 0.62 s-1 for L-serine (cosubstrate H2S, presence of S-adenosyl-L-methionine, pH 7.4, 37°C); 0.78 s-1 for H2S (cosubstrate L-serine, presence of S-adenosyl-L-methionine, pH 7.4, 37°C); 1.06 s-1 for L-cysteine (cosubstrate H2O, pH 7.4, 37°C); 1.41 s-1 for L-cysteine (cosubstrate H2O, presence of S-adenosyl-L-methionine, pH 7.4, 37°C); 3.67 s-1 for L-serine (cosubstrate L-homocysteine, pH 7.4, 37°C); 4.66 s-1 for L-homocysteine (cosubstrate L-serine, pH 7.4, 37°C); 7.09 s-1 for L-cysteine (cosubstrate L-homocysteine, pH 7.4, 37°C); 8.17 s-1 for L-homocysteine (cosubstrate L-cysteine, pH 7.4, 37°C); 12.7 s-1 for L-homocysteine (cosubstrate L-serine, presence of S-adenosyl-L-methionine, pH 7.4, 37°C); 14.01 s-1 for L-serine (cosubstrate L-homocysteine, presence of S-adenosyl-L-methionine, pH 7.4, 37°C); 26.78 s-1 for L-homocysteine (cosubstrate L-cysteine, presence of S-adenosyl-L-methionine, pH 7.4, 37°C); 31.34 s-1 for L-cysteine (cosubstrate L-homocysteine, presence of S-adenosyl-L-methionine, pH 7.4, 37°C)
kcat/KM: 0.07 mM-1 s-1 for H2S (cosubstrate L-serine, pH 7.4, 37°C); 0.13 mM-1 s-1 for L-cysteine (cosubstrate H2O, pH 7.4, 37°C); 0.17 mM-1 s-1 for H2S (cosubstrate L-serine, presence of S-adenosyl-L-methionine, pH 7.4, 37°C); 0.18 mM-1 s-1 for L-cysteine (cosubstrate H2O, presence of S-adenosyl-L-methionine, pH 7.4, 37°C); 0.28 mM-1 s-1 for L-serine (cosubstrate H2S, pH 7.4, 37°C); 0.47 mM-1 s-1 for L-serine (cosubstrate H2S, presence of S-adenosyl-L-methionine, pH 7.4, 37°C); 0.53 mM-1 s-1 for L-cysteine (cosubstrate L-homocysteine, pH 7.4, 37°C); 1.93 mM-1 s-1 for L-homocysteine (cosubstrate L-cysteine, pH 7.4, 37°C); 1.98 mM-1 s-1 for L-cysteine (cosubstrate L-homocysteine, presence of S-adenosyl-L-methionine, pH 7.4, 37°C); 2.63 mM-1 s-1 for L-serine (synthesis of L-cystathionine, pH 7.4, 37°C); 4.61 mM-1 s-1 for L-homocysteine (synthesis of L-cystathionine, pH 7.4, 37°C); 6.02 mM-1 s-1 for L-homocysteine (cosubstrate L-cysteine, presence of S-adenosyl-L-methionine, pH 7.4, 37°C); 7.61 mM-1 s-1 for L-serine (synthesis of L-cystathionine, presence of S-adenosyl-L-methionine, pH 7.4, 37°C); 12.74 mM-1 s-1 for L-homocysteine (synthesis of L-cystathionine, presence of S-adenosyl-L-methionine, pH 7.4, 37°C)
Application: analysis (development of a LC-MS/MS and HPLC methods to simultaneously measure formation of thioethers and hydrogen sulfide from mixtures of cystathionine beta-synthase substrates)
Names used: CBS

Feng, N.; Qi, C.; Hou, Y.J.; Zhang, Y.; Wang, D.C.; Li, D.F. The C2'- and C3'-endo equilibrium for AMP molecules bound in the cystathionine-beta-synthase domain (2018), Biochem. Biophys. Res. Commun., 497, 646-651 .
Organisms: Escherichia coli
Crystal structure: two AMP molecules, in C3'- and C2'-endo conformations respectively, simultaneously bind to a cystathionine-beta-synthase domain dimer of the magnesium and cobalt efflux protein CorC. The C2'-endo AMP molecule assumes the higher sugar pucker energy and one more hydrogen bond with the protein than the C3'-endo molecule does

Tu, Y.; Kreinbring, C.A.; Hill, M.; Liu, C.; Petsko, G.A.; McCune, C.D.; Berkowitz, D.B.; Liu, D.; Ringe, D. Crystal structures of cystathionine beta-synthase from Saccharomyces cerevisiae One enzymatic step at a time (2018), Biochemistry, 57, 3134-3145 .
Organisms: Saccharomyces cerevisiae
Protein: CYS4 (P32582)
Thermal stability: the CBS domain contributes only very little to the thermal stabilization of the enzyme. In the presence of 1 mM cycloserine, the full-length and catalytic-core enzymes are destabilized by 12 and 14.5°C, respectively
Crystal structure: structure of the catalytic core, residues 1-353, to 1.5 A resolution, and structures with pyridoxal 5'-phosphate-L-serine external aldimine, aminoacrylate intermediate, cycloserine and hydrazine. Two monomers form a tight dimer. The monomer contains two structurally conserved salt bridges, residues E174/K42 and E44/R55, on the si side of the pyridoxal 5'-phosphate cofactor
Names used: Cys4

Pey, A.L.; Majtan, T.; Kraus, J.P. The role of surface electrostatics on the stability, function and regulation of human cystathionine beta-synthase, a complex multidomain and oligomeric protein (2014), Biochim. Biophys. Acta, 1844, 1453-1462 .
Organisms: Homo sapiens
Protein: CBS (P35520)
Stability: in the presence of 200 mM NaCl the kinetic stability of the regulatory domains is increased about 300fold while the stability of catalytic domains decreases about 5fold
Crystal structure: role of surface electrostatics. The kinetic stability of the catalytic and regulatory domains is significantly affected by the modulation of surface electrostatics through noticeable structural and energetic changes along their denaturation pathways. Surface electrostatics strongly affect SAM binding properties to those sites responsible for either enzyme activation or kinetic stabilization

Majtan, T.; Pey, A.L.; Kraus, J.P. Kinetic stability of cystathionine beta-synthase can be modulated by structural analogs of S-adenosylmethionine Potential approach to pharmacological chaperone therapy for homocystinuria (2016), Biochimie, 126, 6-13 .
Organisms: Homo sapiens
Protein: CBS (P35520)
Function: metabolism (binding of S-adenosylhomocysteine and sinefungin lead to stabilization of the regulatory domains without activation of CBS. Binding of these two ligands also affects the enzyme proteolysis)

Thorson, M.; Van Wagoner, R.; Harper, M.; Ireland, C.; Majtan, T.; Kraus, J.; Barrios, A. Marine natural products as inhibitors of cystathionine beta-synthase activity (2015), Bioorg. Med. Chem. Lett., 25, 1070-1072 .
Organisms: Homo sapiens
Inhibitors (-): (5Z)-5-[(4-hydroxy-3-methoxyphenyl)methylidene]-3-methyl-2-(methylsulfanyl)-3,5-dihydro-4H-imidazol-4-one (compound derived from polyandrocarpamines A and B, i.e. 2-aminoimidazolone compounds isolated from the ascidian Polyandrocarpa sp.); 2-methoxy-4-[(Z)-(5-oxo-2-sulfanylideneimidazolidin-4-ylidene)methyl]phenyl acetate (compound derived from polyandrocarpamines A and B, i.e. 2-aminoimidazolone compounds isolated from the ascidian Polyandrocarpa sp.)
IC50: 0.083 mM for 2-methoxy-4-[(Z)-(5-oxo-2-sulfanylideneimidazolidin-4-ylidene)methyl]phenyl acetate (pH not specified in the publication, temperature not specified in the publication); 0.087 mM for (5Z)-5-[(4-hydroxy-3-methoxyphenyl)methylidene]-3-methyl-2-(methylsulfanyl)-3,5-dihydro-4H-imidazol-4-one (pH not specified in the publication, temperature not specified in the publication)
Application: analysis (development of 7-azido-4-carbamoylmethylcoumarin as a modified fluorogenic probe for H2S detection with improved solubility in aqueous solutions)